Model for retrograde signaling during drought and EL stress
Chloroplast-to-nucleus communication. Kai Xun Chan, et al. Plant Signal Behav. 2010 Dec;5(12):1575-1582. PMC3115107, F1

Model for retrograde signaling during drought and EL stress. Drought shares a common feature with EL stress in that both stresses induce ABA-mediated signaling, which activates transcription of stress response genes such as ZAT10, APX2 and ELIP2. The production of ROS species during drought can also induce changes in gene expression leading to a drought response. At PSII, 1O2 accumulation can induce programmed cell death; this is also regulated by EXECUTER (EX), but the pathway beyond the chloroplast is unknown. ROS produced at PSI also influence gene transcription. O2− accumulation can influence gene transcription but the mechanism is unclear. While the role of H2O2 in stress response, particularly in ABA-signaling, is well-studied, it is unknown if H2O2 can directly move to the nucleus to influence transcription. Another interesting possibility is that retrograde signals may actually be metabolites normally regarded as by-products and broken down by catabolic enzymes; these molecules may accumulate during stress and influence nuclear transcription (question mark). All dashed lines indicate areas that require more research.

Text mining of the figure suggests these Homo sapiens genes: CHRDL1, TF, RPN1, ABI1
